DDX58/IFIH1-mediated induction of interferon-alpha/beta

Organism: Homo sapiens
Source: Reactome R-HSA-168928

RIG-I-like helicases (RLHs) the retinoic acid inducible gene-I (RIG-I, DDX58) and melanoma differentiation associated gene 5 (MDA5, IFIH1) are RNA helicases that recognize viral double-stranded RNA (dsRNA) present within the cytoplasm (Yoneyama M & Fujita T 2007, 2008). Upon viral infection dsRNA is generated by positive-strand RNA virus families such as Flaviviridae and Coronaviridae, negative-strand RNA virus families including Orthomyxoviridae and Paramyxoviridae, and DNA virus families such as Herpesviridae and Adenoviridae (Weber F et al. 2006; Son KN et al. 2015). Functionally RIG-I (DDX58) and MDA5 (IFIH1) positively regulate the IFN genes in a similar fashion, however they differ in their response to different viral species. DDX58 (RIG-I) is essential for detecting influenza virus, Sendai virus, VSV and Japanese encephalitis virus (JEV), whereas IFIH1 (MDA5) is essential in sensing encephalomyocarditis virus (EMCV), Mengo virus and Theiler's virus, all of which belong to the picornavirus family. RIG-I and MDA5 signalling results in the activation of IKK epsilon and (TKK binding kinase 1) TBK1, two serine/threonine kinases that phosphorylate interferon regulatory factor 3 and 7 (IRF3 and IRF7). Upon phosphorylation, IRF3 and IRF7 translocate to the nucleus and subsequently induce interferon alpha (IFNA) and interferon beta (IFNB) gene transcription (Yoneyama M et al. 2004; Yoneyama M & Fujita T 2007, 2008).
PMID: 15208624, 16641297, 17395582, 17683970, 26136565, 17942531, 18701081, 16214811, 18989317

Part of: Innate Immune System
Child pathways:
- TRAF6 mediated NF-kB activation
- NF-kB activation through FADD/RIP-1 pathway mediated by caspase-8 and -10
- TRAF6 mediated IRF7 activation
- TRAF3-dependent IRF activation pathway
- Negative regulators of RIG-I/MDA5 signaling

Steps in order:

Step 1. dsRNA binds to RIG-I
2 DDX58 (RIGI) + 2 DDX58 ligand + 2 ATP => dsRNA bound to RIG-I
Takes place in: cytosol
Inhibitors (-): ISG15:DDX58 conjugate (active unit: ISG15:UBEIL/UbcH8:CEB1) | DHX58
Probable ATP-dependent RNA helicase DDX58 (DDX58, RIG-I, RIG-1) has two caspase recruitment domains (CARD) in its N-terminus, a DExD/H helicase domain with an ATP binding motif in the middle and a repressor domain (RD) in the C-terminus. In the absence of appropriate stimulation, DDX58 is in a 'closed' conformation in which the repressor domain phyically interacts with the helicase domain masking CARD. Upon viral infection, the free triphosphate structure at the 5' end of viral RNAs activates DDX58 by binding to its RNA helicase domain. This provokes a change in DDX58 conformation exposing the CARD leading to DDX58 dimerization, allowing it to interact with Mitochondrial antiviral-signaling protein (MAVS, IPS-1).
ISG15 is an ubiquitin (Ub)-like protein which is conjugated to intracellular proteins via an isopeptide bond. Similar to ubiquitination, the conjugation of ISG15 (ISGylation) requires a three-step process, involving an E1 activating enzyme (UBE1L), an E2 conjugating enzyme (UbcM8/H8), and HERC5/Ceb1 an IFN-inducible ISG15-specific E3 ligase. ISG15 conjugation may play an important regulatory role in IFN-mediated antiviral responses. IFN induces ISG15 conjugation to DDX58 (RIG-I) negatively regulating DDX58-mediated antiviral signaling. ISGylated DDX58 (RIG-I) becomes subject to an irreversible biochemical process, such as proteolysis or proteasomeal degradation.
LGP2 acts as a natural negative regulator of dsRNA signaling. Several mechanisms may account for the LGP2 inhibitory effects. As a homolog of RIG-I, one attractive model is that LGP2 can sequester RNA ligands from recognition by RIG-I/MDA5. LGP2 has also been demonstrated to associate with RIG-I to inhibit its auto-oligomerizaton via the LGP2 C-terminal region comparable to the RIG-I repressor domain. In this model, dimerization of RIG-I by viral RNA, proposed to be an active form of RIG-I, is replaced by a RIG-I:LGP2 hetero-oligomer.
Where:
  DDX58 ligand = any of FLUAV dsRNA Stranded, 5'-ppp poly-U/UC RNA variants, RV RNA
  dsRNA bound to RIG-I = complex of 2 DDX58 (RIGI), 2 DDX58 ligand, 2 ATP
  ISG15:DDX58 conjugate = complex of DDX58 (RIGI), ISG15:UBEIL/UbcH8:CEB1
  ISG15:UBEIL/UbcH8:CEB1 = complex of ISG15, E2 enzymes UbcH8/UBE1L, HERC5
  E2 enzymes UbcH8/UBE1L = any of UBE2L6, UBA7
PMID: 15208624, 18057259, 18591409, 17190814
Follows, from another pathway: RNA polymerase III transcribes microbial dsDNA to dsRNA (in Cytosolic sensors of pathogen-associated DNA)
Next: step 2

Step 2. DDX58 is K63 polyubiquitinated
2 RNF135,TRIM25,TRIM4 + 2 K63polyUb + dsRNA bound to RIG-I => 2xviral dsRNA:2xK63polyUb-DDX58:2xRNF135,TRIM25:2xATP
Takes place in: cytosol
Catalysed by: RNF135,TRIM25,TRIM4, ubiquitin-protein transferase activity (EC 6.3.2.19)
Inhibitors (-): TRIM25:N (active unit: N dimer)
On viral infection antiviral innate immune response receptor RIG-I (RIG‑I, also known as probable ATP-dependent RNA helicase DDX58 or DEAD box protein 58) undergoes robust ubiquitination at its N-terminal Caspase activation and recruitment domain (CARD) region. E3 ubiquitin/ISG15 ligase TRIM25 (TRIM25), TRIM4, members of the tripartite motif (TRIM) protein family, and E3 ubiquitin-protein ligase RNF135 (RNF135, REUL) are the E3 ligases involved in K63-linked polyubiquitination (K63polyUb) of DDX58 (Gack MU 2007; Gao D et al. 2009; Oshiumi H et al. 2009; Yan J et al. 2014). TRIM25 contains a cluster of domains including a RING-finger domain, a B box/coiled-coil domain and a SPRY domain. The interaction is mediated by the SPRY domain of TRIM25 and the N-terminal CARDs of DDX58. The polyubiquitin chains added by TRIM25 are unanchored. The lysine-172 (K172) residue of DDX58 is critical for efficient TRIM25-mediated ubiquitination and for binding of Mitochondrial Antiviral-Signaling protein (MAVS, IPS-1), as well as the ability of DDX58 to induce antiviral signal transduction (Gack MU 2007). RNF135 associates with DDX58 through its PRY and SPRY domains. The K154, K164, and K172 residues of the DDX58 CARD domain are critical for efficient RNF135-mediated ubiquitination and for the ability of DDX58 to induce antiviral signal transduction. (Gao D et al. 2009). TRIM4 also interacts with the N-terminal CARDs of DDX58 and targets DDX58 at K154, K164, and K172 for K63-linked polyubiquitination (Yan J et al. 2014).
The severe acute respiratory syndrome coronavirus type 1 (SARS-CoV-1) nucleocapsid (N) protein was found to inhibit TRIM25-mediated DDX58 ubiquitination upon coexpression in HEK293T cells in a dose-dependent manner (Hu Y et al. 2017). Similar results were reported for the SARS-CoV-2 N protein (Gori Savellini G et al. 2021).
Where:
  RNF135,TRIM25,TRIM4 = any of RNF135, TRIM25, TRIM4
  2xviral dsRNA:2xK63polyUb-DDX58:2xRNF135,TRIM25:2xATP = complex of 2 RNF135,TRIM25,TRIM4, 2 DDX58 ligand, 2 ATP, 2 Ub-RIG-I (RIGI)
  Ub-RIG-I (RIGI): with ubiquitinylated lysine at 154, ubiquitinylated lysine at 164, ubiquitinylated lysine at 172
  TRIM25:N = complex of TRIM25, N dimer
  N dimer = complex of 2 SUMO1-K62-ADPr-p-11S,2T-metR95,177-N {sumoylated lysine at 61, adenosine diphosphoribosyl (ADP-ribosyl) modified residue, O-phospho-L-serine at 188, O-phospho-L-serine at 206, O-phospho-L-serine at 176, O-phospho-L-serine at 180, O-phospho-L-serine at 184, O-phospho-L-serine at 194, O-phospho-L-threonine at 198, O-phospho-L-serine at 202, O-phospho-L-serine at 201, O-phospho-L-threonine at 205, O-phospho-L-serine at 23, O-phospho-L-serine at 79, O-phospho-L-serine at 183, omega-N-methyl-L-arginine at 95, omega-N-methyl-L-arginine at 177}
PMID: 17392790, 34452305, 24755855, 19017631, 19484123, 20403326, 28148787
Next: step 5

Step 3. MAVS binds TOMM70
MAVS + TOMM70 => MAVS:TOMM70
Takes place in: mitochondrial outer membrane
Mitochondrial import receptor subunit TOM70 (TOMM70) recognizes mitochondrial protein precursors in the cytosol and mediates their transition to the mitochondrial compartments (reviewed in Fan ACY & Young JC et al. 2011; Sokol AM et al. 2014; Kreimendahl S & Rassow J 2020). The molecular chaperone complexes of heat shock protein 90 kDa (HSP90) and HSP70 deliver precursor proteins to TOMM70 for subsequent import (Young JC et al. 2003; Zanphorlin LM et al. 2016).
During viral infection, cytosolic viral RNA triggers activation of mitochondrial antiviral-signaling protein (MAVS) and the formation of MAVS signalosome (Kawai T et al. 2005; Seth RB et al. 2005; Xu LG et al. 2005). MAVS localizes on the outer membrane of mitochondria through its C-terminal transmembrane (TM) domain. Activated MAVS recruits TANK-binding kinase 1 (TBK1) and interferon regulatory factor 3 (IRF3) to mitochondria leading to the activation of IRF3 and subsequent production of type I interferons.
Immunoprecipitation assays coupled to mass spectrometry analysis revealed that TOMM70 interacted with exogenously expressed MAVS in Sendai virus (SeV)-stimulated human embryonic kidney (HEK293) cells (Liu XY et al. 2010). The TM domains of both MAVS and TOMM70 were required for their interaction. In addition, TOMM70 interacted strongly with the C-terminal motif (EEVD) of HSP90 (Liu XY et al. 2010; Gava LM et al. 2011). TOMM70 also co-immunoprecipitated with TBK1 and IRF3 in HEK293 cells (Liu XY et al. 2010). Further, both TBK1 and IRF3 were found to associate with HSP90, which facilitated signal transduction from TBK1 to IRF3 in SeV-infected HEK293 cells (Yang K et l. 2006). Moreover, SeV infection enhanced the interaction between IRF3 and apoptosis regulator BAX (BAX) in HEK293T cells (Wei B et al. 2015). In SeV-stimulated HEK293 cells, cytosolic BAX translocated to the mitochondrial outer membrane and induced apoptosis in the IRF3-dependent manner via the formation of the TOMM70:HSP90:IRF3:BAX protein complex (Wei B et al. 2015). Knockdown of HSP90 by small interfering RNA (siRNA) decreased the association of TOMM70 with TBK1 and IRF3 (Liu XY et al. 2010). Overexpression of TOMM70 enhanced mRNA levels of IRF3-responsive genes (including IFNB, IFIT1 and RANTES) in HEK293 cells during SeV infection or poly(I:C) stimulation, whereas knockdown of TOMM70 by siRNA showed an inhibitory effect. Similar results were obtained in murine bone marrow-derived macrophages and bone marrow-derived dendritic cells (Liu XY et al. 2010). Thus, the association of MAVS with TOMM70 is thought to potentiate the HSP90-mediated recruitment of TBK1and IRF3 to mitochondria during viral infection thereby inducing IRF3-mediated host antiviral responses. In addition, binding of MAVS to TOMM70 can also trigger BAX-dependent apoptosis (Wei B et al. 2015). TOMM70 also associated with TRADD, TRAF6 and STING in HEK293 cells, further indicating that TOMM70 is a component of MAVS signal complex on mitochondria (Liu XY et al. 2010).
The viral orf9b (9b) proteins derived from SARS‑CoV-1 and SARS-CoV-2 inhibit the MAVS-mediated production of type I IFNs by targeting TOMM70 on the mitochondria (Jiang HW et al. 2020).
This Reactome event shows the association of MAVS with TOMM70.
Where:
  MAVS:TOMM70 = complex of MAVS, TOMM70
PMID: 16394098, 33019591, 21781956, 12526792, 20628368, 16125763, 16153868, 16127453, 27402847, 32728199, 24866464, 25609812, 20955164
Next: step 7

Step 4. dsRNA binds to MDA5
MDA5 ligand + MDA5:DAK => viral dsRNA:IFIH1 + TKFC
Takes place in: cytosol
Interferon-induced helicase C domain-containing protein 1 (IFIH1, MDA5) is the closest relative of Probable ATP-dependent RNA helicase DDX58 (DDX58, RIG-I). It contains two Caspase activation and recruitment domain (CARD)-like regions, a DExD/H helicase domain, and a C-terminal region similar to the RD of DDX58. IFIH1, via its C-terminal domain (CTD), preferentially binds dsRNA with blunt ends. It does not associate with dsRNA having 5' or 3' overhangs. Upon binding dsRNA, IFIH1 is presumed to undergo a structural alteration that unmasks the CARDs enabling them to recruit downstream signal transducer proteins. Dihydroxyacetone kinase (DAK, TKFC) binds to the CARD domains of IFIH1, acting as a negative regulator. It is released upon the conformational change induced by viral RNA binding, allowing the CARD domains to bind to the CARD of Mitochondrial antiviral-signaling protein (MAVS, IPS-1).
Where:
  MDA5 ligand = any of MV dsRNA intermediate form, FLUAV dsRNA Stranded, RSV dsRNA
  MDA5:DAK = complex of IFIH1, TKFC
  viral dsRNA:IFIH1 = complex of IFIH1, MDA5 ligand
PMID: 18591409, 19531363, 17600090
Next: step 5
Leads on, in another pathway, to: N interacts with MDA5 (in Evasion by RSV of host interferon responses)

Step 5. RIG-I/MDA5 interacts with IPS-1
MAVS [mitochondrial outer membrane] + dsRNA:RIG-I/MDA5 [cytosol] => viral dsRNA:IFIH1, viral dsRNA:K63polyUb-DDX58:MAVS [mitochondrial outer membrane]
Inhibitors (-): MAVS:NLRX1 [mitochondrial outer membrane] (active unit: NLRX1) | dsRNA:RIG-I/MDA5:NLRC5 [cytosol] (active unit: NLRC5)
Upon binding viral dsRNA, Probable ATP-dependent RNA helicase DDX58 (DDX58, RIG-I, RIG-1) and Interferon-induced helicase C domain-containing protein 1 (IFIH1, MDA5) recruit the downstream signal transducer Mitochondrial antiviral-signaling protein (MAVS, IPS-1). This mitochondria-bound adaptor has an N-terminal CARD-like domain (CLD) which associates with the CARD regions of DDX58 and IFIH1 to mediate induction of interferons.
NLRC5 competes with MAVS (IPS-1) for binding to the CARD domain of RIG-I (DDX58) and/or MDA5 (IFIH1). NLRC5 specifically recognize the CARD domains of DDX58/IFIH1 when the CARD domains become accessible after viral infection, leading to dampened activation of IRF3.
NLRX1 is a member of nucleotide-binding domain and leucine-rich repeat containing (NLR) protein family. NLRX1 competes with RIG-I (DDX58) for MAVS (IPS-1) interaction and has been identified as a negative regulator of RLR signaling. NLRX1 resides at the outer mitochondrial membrane where MAVS is located and this interaction is mediated by the CARD region of MAVS (IPS-1) and a putative nucleotide-binding domain (NBD) of NLRX1. This interaction between NLRX1 and MAVS prevents the association of DDX58 (RIG-1) and/or IFIH1 (MDA5) with MAVS.
Where:
  dsRNA:RIG-I/MDA5 = any of viral dsRNA:IFIH1, 2xviral dsRNA:2xK63polyUb-DDX58:2xRNF135,TRIM25:2xATP
  viral dsRNA:IFIH1, viral dsRNA:K63polyUb-DDX58:MAVS = complex of MAVS, dsRNA:RIG-I/MDA5
  MAVS:NLRX1 = complex of MAVS, NLRX1
  dsRNA:RIG-I/MDA5:NLRC5 = complex of NLRC5, dsRNA:RIG-I/MDA5
PMID: 18307765, 18200010, 16125763, 20434986, 16153868, 16127453
Leads on, in another pathway, to: Interaction of PCBP2 with MAVS (in Negative regulators of RIG-I/MDA5 signaling); MAVS interacts with RIPK1 and FADD (in NF-kB activation through FADD/RIP-1 pathway mediated by caspase-8 and -10); Recruitment of TRAF3 to MAVS (in TRAF3-dependent IRF activation pathway)

Step 6. HSP90 binds TBK1 and IRF3
IRF3 + HSP90 dimer + TBK1 => HSP90:TBK1:IRF3
Takes place in: cytosol
During viral infection, cytosolic viral RNA triggers activation of mitochondrial antiviral-signaling protein (MAVS) and the formation of MAVS signalosome (Kawai T et al. 2005; Seth RB et al. 2005; Xu LG et al. 2005). Activated MAVS recruits TANK-binding kinase 1 (TBK1), interferon regulatory factor 3 (IRF3) and IRF7 to the mitochondria leading to the activation of IRF3/IRF7 and subsequent production of type I interferons (Kawai T et al. 2005; Seth RB et al. 2005; Xu LG et al. 2005).
Co-immunoprecipitation assay showed that both TBK1 and IRF3 associated with heat shock protein 90kDa (HSP90), which facilitated signal transduction from TBK1 to IRF3 in Sendai virus (SeV)-infected human embryonic kidney (HEK293) cells (Yang K et l. 2006). MAVS, TBK1 and IRF3 were found to associate with mitochondrial import receptor subunit TOM70 (TOMM70) in HEK293 cells (Liu XY et al. 2010). TOMM70 localizes on the outer membrane of the mitochondria to mediate the translocation of mitochondrial protein precursors from the cytosol into the mitochondria (reviewed in Fan AC & Young JC 2011; Sokol AM et al. 2014; Kreimendahl S & Rassow J 2020). The molecular chaperone complexes of HSP90 and HSP70 were shown to deliver precursor proteins to TOMM70 for subsequent import (Young JC et al. 2003; Zanphorlin LM et al. 2016). The C-terminal motif (EEVD) of HSP90 was found to bind the N-terminal TPR clamp-type domain of TOMM70 (Liu XY et al. 2010; Gava LM et al. 2011). Knockdown of HSP90 by small interfering RNA (siRNA) decreased the association of TOMM70 with TBK1 and IRF3 in HEK293T cells (Liu XY et al. 2010). Further, in SeV-stimulated HEK293 cells, cytosolic BAX translocated to the mitochondrial outer membrane and induced apoptosis in the IRF3-dependent manner via the formation of the TOMM70:HSP90:IRF3:BAX protein complex (Wei B et al. 2015). The data suggest that HSP90 forms a complex with TBK1 and IRF3 in the cytosol and deliver them to the MAVS signalosome on the mitochondria.
Interaction between HSP90 and US11, a viral protein derived from human herpesvirus 1 (HHV-1, also known as herpes simplex virus 1, HSV-1) disrupted the formation of the HSP90:TBK1:IRF3 complex and induced degradation of TBK1 through a proteasome-dependent pathway in mouse embryonic fibroblasts (MEFs) (Liu X et al. 2018).
Where:
  HSP90 dimer = any of HSP90, HSP90 homodimer
  HSP90 = complex of 2 HSP90AA1(2-732)
  HSP90 homodimer = complex of 2 HSP90AB1(2-724)
  HSP90:TBK1:IRF3 = complex of IRF3, HSP90 dimer, TBK1
PMID: 12526792, 21781956, 16394098, 20628368, 16125763, 29743370, 33019591, 16153868, 16127453, 27402847, 24866464, 25609812
Next: step 7

Step 7. MAVS:TOMM70 recruits HSP90:TBK1:IRF3
HSP90:TBK1:IRF3 [cytosol] + MAVS:TOMM70 [mitochondrial outer membrane] => MAVS:TOMM70:HSP90:TBK1:IRF3 [mitochondrial outer membrane]
Inhibitors (-): TOMM70:SARS-CoV-2 9b [mitochondrial outer membrane] (active unit: 9b homodimer)
Mitochondrial import receptor subunit TOM70 (TOMM70) recognizes mitochondrial protein precursors in the cytosol and mediates their translocation to the mitochondrial compartments (reviewed in Fan ACY & Young JC et al. 2011; Sokol AM et al. 2014; Kreimendahl S & Rassow J 2020). The molecular chaperone complexes of heat shock protein 90 kDa (HSP90) and HSP70 were shown to deliver precursor proteins to TOMM70 for subsequent import (Young JC et al. 2003; Zanphorlin LM et al. 2016). Mitochondrial import receptor subunit TOM20 (TOMM20) competes with HSC70 (HSPA8) and HSP90 for TOMM70 binding (Fan ACY et al. 2011).
During viral infection, cytosolic viral RNA triggers activation of mitochondrial antiviral-signaling protein (MAVS) and the formation of MAVS signalosome (Kawai T et al. 2005; Seth RB et al. 2005; Xu LG et al. 2005). MAVS localizes on the outer membrane of mitochondria through its C-terminal transmembrane (TM) domain. Activated MAVS recruits TANK-binding kinase 1 (TBK1) and interferon regulatory factor 3 (IRF3) to mitochondria leading to the activation of IRF3 and subsequent production of type I interferons. MAVS activates TBK1 in the TNF receptor-associated factors (TRAF)-dependent manner (Liu S et al. 2013; Fang R et al. 2017). Further, NF-kappa-B essential modulator (NEMO) links TBK1 to MAVS via TANK (Zhao T et al. 2007; Fang R et al. 2017).
Immunoprecipitation assays coupled to mass spectrometry analysis revealed that TOMM70 interacted with exogenously expressed MAVS in Sendai virus (SeV)-stimulated human embryonic kidney (HEK293) cells (Liu XY et al. 2010). The TM domains of both MAVS and TOMM70 were required for their interaction. In addition, TOMM70 interacted strongly with the C-terminal motif (EEVD) of HSP90 (Liu XY et al. 2010; Gava LM et al. 2011). TOMM70 also co-immunoprecipitated with TBK1 and IRF3 in HEK293 cells (Liu XY et al. 2010). Further, both TBK1 and IRF3 associated with HSP90, which facilitated signal transduction from TBK1 to IRF3 in SeV-infected HEK293 cells (Yang K et l. 2006). Moreover, SeV infection enhanced the interaction between IRF3 and apoptosis regulator BAX (BAX) in HEK293T cells (Wei B et al. 2015). In SeV-stimulated HEK293 cells, cytosolic BAX translocated to the mitochondrial outer membrane and induced apoptosis in the IRF3-dependent manner via the formation of the TOMM70:HSP90:IRF3:BAX protein complex (Wei B et al. 2015). Knockdown of HSP90 by small interfering RNA (siRNA) decreased the association of TOMM70 with TBK1 and IRF3 (Liu XY et al. 2010). Overexpression of TOMM70 enhanced mRNA levels of IRF3-responsive genes (including IFNB, IFIT1 and RANTES) in HEK293 cells during SeV infection or poly(I:C) stimulation, whereas knockdown of TOMM70 by siRNA showed an inhibitory effect. Similar results were obtained in murine bone marrow-derived macrophages (BMDM) and bone marrow-derived dendritic cells (BMDC) (Liu XY et al. 2010). Thus, the association of MAVS with TOMM70 is thought to potentiate the HSP90-mediated recruitment of TBK1and IRF3 to mitochondria during viral infection thereby inducing IRF3-mediated host antiviral responses.
SARS-CoV-2 9b interaction with TOMM70 inhibits binding of HSP90 to TOMM70 (Jiang HW et al. 2020).
Where:
  MAVS:TOMM70:HSP90:TBK1:IRF3 = complex of HSP90:TBK1:IRF3, MAVS:TOMM70
  TOMM70:SARS-CoV-2 9b = complex of TOMM70, 9b homodimer
  9b homodimer = complex of 2 9b
PMID: 16394098, 33019591, 21771790, 29125880, 21781956, 12526792, 20628368, 16125763, 16153868, 16127453, 17468758, 27402847, 32728199, 24866464, 20955164, 23951545, 25609812

Genes (sub-pathways included) (82): AGER, APP, ATG12, ATG5, CASP10, CASP8, CHUK, CREBBP, CYLD, DHX58, EP300, FADD, HERC5, HMGB1, HSP90AA1, HSP90AB1, IFIH1, IFNA1, IFNA10, IFNA13, IFNA14, IFNA16, IFNA17, IFNA2, IFNA21, IFNA4, IFNA5, IFNA6, IFNA7, IFNA8, IFNB1, IKBKB, IKBKE, IKBKG, IRF3, IRF7, ISG15, ITCH, MAP3K1, MAVS, NFKB1, NFKB2, NFKBIA, NFKBIB, NKIRAS1, NKIRAS2, NLRC5, NLRX1, OTUD5, PCBP2, PIN1, RELA, RIGI, RIPK1, RNF125, RNF135, RNF216, RPS27A, S100A12, S100B, SAA1, SIKE1, TANK, TAX1BP1, TBK1, TKFC, TNFAIP3, TOMM70, TRAF2, TRAF3, TRAF6, TRIM25, TRIM4, UBA52, UBA7, UBB, UBC, UBE2D1, UBE2D2, UBE2D3, UBE2K, UBE2L6
Severe acute respiratory syndrome coronavirus 2 genes: 9b, M, N, rep
Human respiratory syncytial virus A2 genes: 1C